Pathway figure: Gene networks with the genes in core from GSEA analysis
Paper: Crucial role for T cell-intrinsic IL-18R-MyD88 signaling in cognate immune response to intracellular parasite infection. Ana-Carolina Oliveira, et al. eLife. 2017;6:e30883. PMC5629024, SF3_1
Possible Homo sapiens genes, matched automatically to the figure's text: BACH2, TSPAN4, PLAG1, USP44, TXNRD3, MICAL2, CCR10, PRDM1, TSHR, KRT18, CTNNB1, IL18R1, ZBED3, NRIP1, DACH1, APP, MAP2K2, ANGPTL7, CCR2, TOP2A, PHLDA1, NTN4, ALCAM, AHNAK
Possible Mus musculus genes, matched automatically to the figure's text: Bach2, Tspan4, Plag1, Usp44, Txnrd3, Mical2, Ccr10, Prdm1, Tshr, Krt18, Ctnnb1, Il18r1, Zbed3, Nrip1, Dach1, App, Map2k2, Angptl7, Ccr2, Top2a, Phlda1, Ntn4, Alcam, Ahnak, Asp2

Caption: Interactions among the genes were assessed and visualized by Ingenuity Pathway Analysis (IPA) database. Darker colors represent higher expression in (A) Myd88−/− (blue) or in (B) WT (red) CD4+ T cells sorted from the pool of splenocytes obtained from infected mixed BM chimeric mice. Network in (A) represent naïve CD4+ T cell genes highly expressed in Myd88−/− CD4+ T cells. Network in (B) represent EM CD4+ T cell genes highly expressed in WT CD4+ T cells.
